Transduction pathways activated by recombinant somatostatin sst2(a) or sst2(b) receptor isoforms and proposed mechanism which determines the proliferative fate of the host cell
Receptor Isoforms Mediate Opposing Proliferative Effects through Gβγ-Activated p38 or Akt Pathways. Lynda A. Sellers, et al. Mol Cell Biol. 2000 Aug;20(16):5974-5985. PMC86074, F9

The transduction pathways activated by recombinant somatostatin sst2(a) or sst2(b) receptor isoforms and proposed mechanism which determines the proliferative fate of the host cell. G-protein-coupled receptors and receptor tyrosine kinases stimulate mitogenesis in part via ERKs, which are members of the MAP kinase family. It is becoming evident that many of the same intermediates as those utilized by the receptor tyrosine kinases are involved in the mechanism of ERK activation by G-protein-coupled receptors. For example, ERK1 and ERK2 are regulated by Gi-coupled receptors through a Ras-dependent pathway by stimulating the recruitment of the guanine nucleotide exchange factor, SOS, into a plasma membrane-associated signaling complex, where it activates Ras by catalyzing GTP-for-GDP exchange. This recruitment is the consequence of receptor-mediated stimulation of tyrosine protein kinases, which phosphorylate adapter proteins including Shc, followed by the Grb-2-mediated docking of SOS to the plasma membrane. Considerable evidence supports the role of the Src family kinases in the Gi-mediated stimulation of ERK1 and ERK2 through a mechanism dependent on Gβγ release. Activation of the other MAP kinase pathways, such as p38, also involves a cascade of kinases downstream from Ras family members such as Rac, but little is known about the mechanism by which G-protein-coupled receptors activate these alternative signaling pathways. The proliferative response mediated via the sst2(b) receptor requires a sustained activation of ERK1 and ERK2 that is βγ sensitive. However, the proliferative effect is additionally dependent on a parallel and distinct PI 3-K pathway, which is also mediated by βγ release. Substrates of PI 3-K such as p70rsk, important for protein synthesis and cell cycle progression, and Akt, which affords protection against apoptotic processes, are both phosphorylated by activated sst2(b) receptors. The sustained activation of ERK mediated by the sst2(a) receptor, together with a βγ-dependent prolonged activation of p38, which activates the transcription factor ATF-2, is required to inhibit the cell growth induced by bFGF. Amplification of these MAP kinase cascades by the cooperative effects of the bFGF and sst2(a) receptors enables the induction of p21cip1, which interacts with cyclin-dependent kinases associated with cyclins A, D1, D2, D3, and E to inhibit cyclin-dependent kinase activity and thus block cell cycle progression.
